Organism: Lactobacillus plantarum WCFS1
Source: RegPrecise 3
Regulator type: RNA regulatory element
Size: 2 genes in 2 operons
Method: comparative genomics reconstruction; positions are relative to the first gene's start codon

Regulated operons:
Operon adeC
  Element: TTTATCAATACAACT... at -177 (score 70.3)
  adeC (lp_3334): Adenine deaminase
Operon pbuX
  Element: TCAAATAAGTGGTAA... at -157 (score 64.9)
  pbuX (lp_2710): Xanthine/uracil permease

Regulon: Purine regulon
Biological process: Purine metabolism
Effector: Adenine; Guanine
Regulator family: RF00167
Regulog: Purine - Lactobacillaceae
